CKI1 (SGD:S000004123)
Organism: Saccharomyces cerevisiae S288C
Type: Gene Ontology causal activity model

Annotated activities:
- CKI1 has choline kinase activity [PMID 2536698]
- CKI1 has ethanolamine kinase activity [PMID 10329685]
- CKI1 acts in phosphatidylethanolamine biosynthetic process [PMID 10329685]
- CKI1 acts in phosphatidylcholine biosynthetic process [PMID 10329685]
Other statements:
- CKI1 (located in cytoplasm) [PMID 14562095]